Organism: Homo sapiens
Source: DEPOD

Protein substrates and sites (5):
- ERBB2 (erb-b2 receptor tyrosine kinase 2): Tyr-1112, Tyr1196, Tyr-1248 SPLQRySEDPT; VENPEyLTPQG; AENPEyLGLDV (in vitro); PMID 25081058
- ARHGAP35 (Rho GTPase activating protein 35): NULL (in vivo); PMID 12554790
- PSTPIP1 (proline-serine-threonine phosphatase interacting protein 1): NULL (in vivo); PMID 9265651
- ABL1 (ABL proto-oncogene 1, non-receptor tyrosine kinase): NULL (in vivo); PMID 11163214
- FYN (FYN proto-oncogene, Src family tyrosine kinase): Tyr-420 IEDNEyTARQG (in vivo); PMID 11158295

Phosphatase: PTPN18 (protein tyrosine phosphatase non-receptor type 18)
